One subsystem of iACB23LX: Novel high-quality model of A. baumannii ATCC 17978 (BioModels MODEL2309120001), a genome-scale metabolic model of Acinetobacter baumannii ATCC 17978: 17 reactions and 15 genes.

reaction | equation | compartment | EC | gene rule | PMID
3-hydroxycinnamate hydroxylase | 3-hydroxycinnamic acid + H+ + NADH + O2 → 2,3-dihydroxicinnamic acid + H2O + NAD+ | cytosol | 1.14.13.127 | YP_001084111.1 | -
2,3-dihydroxycinnamate 1,2-dioxygenase | 2,3-dihydroxicinnamic acid + O2 → H+ + 2-hydroxy-6-ketononatrienedioate | cytosol | 1.13.11.16 | - | -
2-hydroxy-6-ketononotrienedioate hydrolase | H2O + 2-hydroxy-6-ketononatrienedioate → Fumarate + H+ + 2-Oxopent-4-enoate | cytosol | 3.7.1.14 | - | -
2-oxopent-4-enoate hydratase | H2O + 2-Oxopent-4-enoate → 4-Hydroxy-2-oxopentanoate | cytosol | 4.2.1.80 | - | -
4-hydroxy-2-oxopentanoate aldolase | 4-Hydroxy-2-oxopentanoate → Acetaldehyde + Pyruvate | cytosol | 4.1.2.n4, 4.1.3.39 | - | -
3-(3-hydroxy-phenyl)propionate hydroxylase | 3-(3-hydroxy-phenyl)propionate + H+ + NADH + O2 → 3-(2,3-Dihydroxyphenyl)propanoate + H2O + NAD+ | cytosol | 1.14.13.127 | YP_001084111.1 | -
2,3-dihydroxypheylpropionate 1,2-dioxygenase | 3-(2,3-Dihydroxyphenyl)propanoate + O2 → H+ + 2-Hydroxy-6-oxonona-2,4-diene-1,9-dioate | cytosol | 1.13.11.16 | - | -
2-hydroxy-6-ketonona-2,4-dienedioic acid hydrolase | H2O + 2-Hydroxy-6-oxonona-2,4-diene-1,9-dioate → H+ + 2-Oxopent-4-enoate + Succinate | cytosol | 3.7.1.14 | - | -
3-oxoadipyl-CoA thiolase | CoA + 3-Oxoadipyl-CoA → Acetyl-CoA + Succinyl-CoA | cytosol | 2.3.1.16, 2.3.1.174 | - | -
Amidase | H2O + 2 Phenylacetamide → Ammonium + Phenylacetic acid | cytosol | 3.5.1.11, 3.5.1.4 | YP_001084313.1 or YP_001084894.1 | -
Aldehyde dehydrogenase (phenylacetaldehyde, NAD) | H2O + NAD+ + Phenylacetaldehyde ⇌ 2 H+ + NADH + Phenylacetic acid | cytosol | 1.2.1.39, 1.2.1.5 | YP_001084881.1 or YP_001084882.1 | -
Phenylacetate-CoA ligase | ATP + CoA + Phenylacetic acid → AMP + Phenylacetyl-CoA + Diphosphate | cytosol | 6.2.1.30 | YP_001084375.1 | -
Phenethylamine oxidase | H2O + O2 + Phenethylamine → Hydrogen peroxide + Ammonium + Phenylacetaldehyde | cytosol | 1.4.3.21, 1.4.3.22, 1.4.3.4, 1.4.3.6 | - | -
Phenylalanine transaminase | 2-Oxoglutarate + L-Phenylalanine ⇌ L-Glutamate + Phenylpyruvate | cytosol | 2.6.1.1, 2.6.1.5, 2.6.1.57, 2.6.1.9 | YP_001083168.1 or YP_001083734.1 or YP_001084498.1 or YP_001085022.1 or YP_001085528.1 or YP_001086361.1 | -
Phenylpyruvate:oxygen oxidoreductase (hydroxylating,decarboxylating) | O2 + Phenylpyruvate → 2-Hydroxyphenylacetate + CO2 | cytosol | 1.13.11.27 | YP_001086409.1 | -
Cinnamate dioxygenase | Trans-Cinnamate + H+ + NADH + O2 → Cis-3-(3-carboxyethenyl)-3,5-cyclohexadiene-1,2-diol + NAD+ | cytosol | 1.14.12.19 | YP_001083985.1 | -
Phenethylamine oxidase in periplasm | H2O + O2 + Phenethylamine → Hydrogen peroxide + Ammonium + Phenylacetaldehyde | periplasm | 1.4.3.21, 1.4.3.22, 1.4.3.4, 1.4.3.6 | YP_001084883.1 | -

Subsystem: Phenylalanine metabolism